Pathway figure: Schematic of G-protein coupled receptors (GPCR)-mediated mitogen-activated protein kinase (MAPK) signaling cascade in yeast
Paper: The Specificity of Downstream Signaling for A1 and A2AR Does Not Depend on the C-Terminus, Despite the Importance of This Domain in Downstream Signaling Strength. Abhinav R. Jain, et al. Biomedicines. 2020 Dec;8(12):603. PMC7764039, F1
Candidate Homo sapiens genes, from OCR of the figure and alias matching: STK24, MAPK14, MAPK3, MAPK8, MAPK11, MAPK13, MAPK12, MAPK1, MAPK9, MAPK10, MAK, MAP2K3, MAP2K6, MAP2K7, MAP2K5, MAP2K4, FAR1

Caption: (A) Schematic of G-protein coupled receptors (GPCR)-mediated mitogen-activated protein kinase (MAPK) signaling cascade in yeast. In this engineered pheromone response signaling pathway, cells express a yeast/human chimeric Gα protein to enable human GPCRs to couple with the yeast signaling pathway. Upon activation of downstream signaling, cells express mCherry fluorescent protein, which acts as an indirect measure of receptor activation. (B) Diagram represents homologous recombination approach used to include the mCherry gene along with the antibiotic resistance gene for clone selection within the Fus1 locus of yeast strains.
